Pathway: L-histidine biosynthesis
Organism: Clostridium botulinum (strain 657 / Type Ba4)

Class: Amino-acid biosynthesis

Sub-pathway: L-histidine from 5-phospho-alpha-D-ribose 1-diphosphate
Step 1 of 9: ATP phosphoribosyltransferase, gene hisG (CLJ_B1673), UniProt C3KVX0, EC 2.4.2.17
  1-(5-phospho-beta-D-ribosyl)-ATP + diphosphate = 5-phospho-alpha-D-ribose 1-diphosphate + ATP [RHEA:18473]
  Location: Cytoplasm
  Function: Catalyzes the condensation of ATP and 5-phosphoribose 1-diphosphate to form N'-(5'-phosphoribosyl)-ATP (PR-ATP). Has a crucial role in the pathway because the rate of histidine biosynthesis seems to be controlled primarily by regulation of HisG enzymatic activity.
  Evidence for the pathway: by sequence model
Step 1 of 9: ATP phosphoribosyltransferase regulatory subunit, gene hisZ (CLJ_B1672), UniProt C3KVW9
  Location: Cytoplasm
  Function: Required for the first step of histidine biosynthesis. May allow the feedback regulation of ATP phosphoribosyltransferase activity by histidine.
  Evidence for the pathway: by sequence model
Step 3 of 9: Phosphoribosyl-AMP cyclohydrolase, gene hisI (CLJ_B1680), UniProt C3KVX7, EC 3.5.4.19
  1-(5-phospho-beta-D-ribosyl)-5'-AMP + H2O = 1-(5-phospho-beta-D-ribosyl)-5-[(5-phospho-beta-D-ribosylamino)methylideneamino]imidazole-4-carboxamide [RHEA:20049]
  Cofactors: Mg(2+), Zn(2+)
  Location: Cytoplasm
  Function: Catalyzes the hydrolysis of the adenine ring of phosphoribosyl-AMP.
  Evidence for the pathway: by sequence model
Step 4 of 9: 1-(5-phosphoribosyl)-5-[(5-phosphoribosylamino)methylideneamino] imidazole-4-carboxamide isomerase, gene hisA (CLJ_B1677), UniProt C3KVX4, EC 5.3.1.16
  1-(5-phospho-beta-D-ribosyl)-5-[(5-phospho-beta-D-ribosylamino)methylideneamino]imidazole-4-carboxamide = 5-[(5-phospho-1-deoxy-D-ribulos-1-ylimino)methylamino]-1-(5-phospho-beta-D-ribosyl)imidazole-4-carboxamide [RHEA:15469]
  Location: Cytoplasm
  Evidence for the pathway: by sequence model
Step 5 of 9: Imidazole glycerol phosphate synthase subunit HisF, gene hisF (CLJ_B1679), UniProt C3KVX6, EC 4.3.2.10
  5-[(5-phospho-1-deoxy-D-ribulos-1-ylimino)methylamino]-1-(5-phospho-beta-D-ribosyl)imidazole-4-carboxamide + L-glutamine = D-erythro-1-(imidazol-4-yl)glycerol 3-phosphate + 5-amino-1-(5-phospho-beta-D-ribosyl)imidazole-4-carboxamide + L-glutamate + H(+) [RHEA:24793]
  Location: Cytoplasm
  Function: IGPS catalyzes the conversion of PRFAR and glutamine to IGP, AICAR and glutamate. The HisF subunit catalyzes the cyclization activity that produces IGP and AICAR from PRFAR using the ammonia provided by the HisH subunit.
  Evidence for the pathway: by sequence model
Step 6 of 9: Imidazoleglycerol-phosphate dehydratase, gene hisB (CLJ_B1675), UniProt C3KVX2, EC 4.2.1.19
  D-erythro-1-(imidazol-4-yl)glycerol 3-phosphate = 3-(imidazol-4-yl)-2-oxopropyl phosphate + H2O [RHEA:11040]
  Location: Cytoplasm
  Evidence for the pathway: by sequence model
Step 7 of 9: Histidinol-phosphate aminotransferase, gene hisC (CLJ_B1678), UniProt C3KVX5, EC 2.6.1.9
  L-histidinol phosphate + 2-oxoglutarate = 3-(imidazol-4-yl)-2-oxopropyl phosphate + L-glutamate [RHEA:23744]
  Cofactors: pyridoxal 5'-phosphate
  Evidence for the pathway: by sequence model
